Lipoprotein biosynthesis (diacylglyceryl transfer) in Gluconacetobacter diazotrophicus (strain ATCC 49037 / DSM 5601 / CCUG 37298 / CIP 103539 / LMG 7603 / PAl5)

Class: Protein modification

Member: Phosphatidylglycerol--prolipoprotein diacylglyceryl transferase, gene lgt (GDI0929), UniProt A9HBY2, EC 2.5.1.145
  L-cysteinyl-[prolipoprotein] + a 1,2-diacyl-sn-glycero-3-phospho-(1'-sn-glycerol) = an S-1,2-diacyl-sn-glyceryl-L-cysteinyl-[prolipoprotein] + sn-glycerol 1-phosphate + H(+) [RHEA:56712]
  Location: Cell inner membrane; Multi-pass membrane protein
  Function: Catalyzes the transfer of the diacylglyceryl group from phosphatidylglycerol to the sulfhydryl group of the N-terminal cysteine of a prolipoprotein, the first step in the formation of mature lipoproteins.
  Evidence for the pathway: by sequence model
